sulfate (Homo sapiens): relations recorded in Recon X
These relations were computed from reaction records, so a cited paper may support only one of the underlying steps.

sulfate is produced from 17alpha-hydroxypregnenolone 3-sulfate [PMID 1606923, 10049998]; 5alpha-Dihydrotestosterone sulfate [PMID 11886493]; androsterone sulfate [PMID 2969800]; cholesterol sulfate [PMID 1606923, 10049998]; dehydroepiandrosterone sulfate(1-) [PMID 2668275, 6957717]; estrone 3-sulfate(1-) [PMID 2668275, 6957717]; heparan sulfate [PMID 3196333, 3689314, 3689315]; hydrogensulfite [PMID 12763039, 16475804, 17459792]; hydroxidodioxidosulfidosulfate(1-) [PMID 1119805, 2383427]; pregnenolone sulfate [PMID 1606923, 10049998].
sulfate is used to produce 17alpha-hydroxypregnenolone 3-sulfate [PMID 1606923, 10049998]; 5'-adenylyl sulfate(2-) [PMID 9576487, 9668121, 9771708, 11931637, 12716056]; 5alpha-Dihydrotestosterone sulfate [PMID 11886493]; androsterone sulfate [PMID 2969800]; cholesterol sulfate [PMID 1606923, 10049998]; heparan sulfate [PMID 3196333, 3689314, 3689315]; pregnenolone sulfate [PMID 1606923, 10049998].
sulfate reacts with 17alpha-hydroxypregnenolone [PMID 1606923, 10049998]; 17beta-hydroxy-5alpha-androstan-3-one [PMID 11886493]; 3,3'-diiodo-L-thyronine [PMID 2765556, 3988241, 7263841, 8767510, 11861502]; 3,5-Diiodothyronine [PMID 2765556, 3988241, 7263841, 8767510, 11861502]; androsterone [PMID 2969800]; cholesterol [PMID 1606923, 10049998]; pregnenolone [PMID 1606923, 10049998].